CRADD (CASP2 and RIPK1 domain containing adaptor with death domain)
Signalling relations curated in SPIKE. Organism: Homo sapiens.

Member of: PIDDosome (complex)
Upstream: PIDD1 activates (+) CRADD by physical interaction [Tinel 2004, PMID 15073321]
Downstream: CRADD activates (+) RIPK1 by physical interaction [Ahmad 1997, PMID 9044836]
Downstream: CRADD activates (+) CASP2 by physical interaction [Chou 1998, PMID 9695946] [Duan 1997, PMID 8985253]
Interacts with: PIDD1 (IP) [PMID 15073321, 16189514, 17159900]; LRIF1 (Y2H) [PMID 16169070]; RIF1 (Y2H) [PMID 17145710]; CCSER2 (Y2H) [PMID 16169070, 17145710]; CCR5 (Y2H) [PMID 17145710]; EEF1A1 (IP) [PMID 16169070]; CASP2 (IP) [PMID 8985253, 11156409, 16189514]; ERG28 (IP) [PMID 16169070]